# LIP1 (Triacylglycerol lipase 1, Q71DJ5), Arabidopsis thaliana

Lipid metabolism enzyme curated in SwissLipids (SLP:000001907). Curated reactions: 2.

- H2O + 1,2,3-tributanoylglycerol => H+ + dibutanoylglycerol + butyrate [RHEA:40476]
- H2O + 1,2,3-trioctanoylglycerol => dioctanoylglycerol + octanoate + H+ [RHEA:47865]